MNXR205589: reaction in the MetaNetX namespace

Reaction: ubiquinol-10 (MNXM1108515) [side 1] + Alpha-tocopheryl quinone (MNXM119057) [side 2] = ubiquinone-10 (MNXM1364539) [side 1] + (+)-alpha-tocopherol (MNXM2741) [side 2] + H2O (WATER) [side 2]
Mass and charge balanced. Transport between compartments.

The same reaction in each source database:
- VMH HMR_6499: Water [cytosol] + ubiquinone-10 [mitochondrion] + (+)-alpha-tocopherol [cytosol] => Ubiquinol-10 [mitochondrion] + alpha-tocopheryl quinone [cytosol]
